Organisms with evidence: Homo sapiens
Source: MetaCyc
The source copy stores no step order; order and directions below are inferred from shared metabolites.

Steps:
1. an all-trans-retinol-(plasma-retinol-binding-protein) <=> all-trans-retinol + a plasma retinol-binding protein
   enzyme: plasma retinol-binding protein [Homo sapiens], encoded by RBP4 (PRO2222); located in extracellular space
2. all-trans-retinol + a cellular-retinol-binding protein => an all-trans retinol-[cellular-retinol-binding-protein]
   enzyme: cellular retinol-binding protein [Homo sapiens], encoded by RBP1 (P09455), RBP2 (P50120)
3. an all-trans retinol-[cellular-retinol-binding-protein] + H2O + NAD+ => all-trans-retinoate + NADH + H+ (EC 1.17.1.-)
   enzyme: all-trans-retinol dehydrogenase [Homo sapiens], encoded by XDH (P47989)
   enzyme: retinal oxidase [Homo sapiens], encoded by XDH

Genes (4): RBP4, RBP1, RBP2, XDH

This is the pathway retinoate biosynthesis II

Identifier: PWY-6875
Synonyms: retinoic acid biosynthesis
Pathway class: Vitamin A Biosynthesis
Expected taxonomic range: Metazoa
References: PMID 18805086, 17495912, 21621639, 11697048, 17847715, 18569334

Summary:
General Background

All-trans retinoic acid, one of the forms of vitamin A, is a metabolite of all-trans-retinol that mediates the functions of vitamin A required for growth and development, and is required in all chordate animals. During early embryonic development, retinoic acid generated in a specific region of the embryo helps determine position along the embryonic anterior/posterior axis by serving as an intercellular signaling molecule that guides development of the posterior portion of the embryo [PMID 18805086]. It acts through Hox genes, which ultimately control anterior/posterior patterning in early developmental stages [PMID 17495912].

In the adult, the normal growth and differentiation of the epidermis require an adequate supply of all-trans-retinoate, which is responsible for most of the activity of vitamin A, save visual pigment effects which require all-trans-retinal (see pathway the visual cycle I (vertebrates)), and some cell metabolism effects that may require all-trans-retinol. Retinoic acid controls the expression of retinoid-responsive genes via interactions of the retinoic acid/nuclear receptor complexes at specific DNA sequences in their control regions.

About This Pathway

The cytosolic enzyme xanthine oxidase (which also exists in a second form known as xanthine dehydrogenase) generates all-trans-retinoate from all-trans-retinol in human mammary epithelial cells. The substrate must be bound to a cellular-retinol-binding protein.

Both forms of the protein can form retinoate, although via different mechanisms. The xanthine dehydrogenase form can generate all-trans-retinoate directly, as shown here [PMID 18569334]. The xanthine oxidase form catalyzes two reactions - the oxidation of an all-trans retinol-[cellular-retinol-binding-protein] to an all-trans retinal-[cellular-retinol-binding-protein], followed by oxidation of the latter to all-trans-retinoate [PMID 11697048, 17847715].

This biological significance of this observation is not completely understood, but it may represent a cytosolic pathway for production of all-trans-retinoate. It has been reported that 6 to 20% of cellular retinal-generating capacity occurs in the cytosol [PMID 21621639].
